MNXR149667: acetyl-CoA:pseudotropine O-acetyltransferase

Reaction: acetyl-CoA + pseudotropine = H(+) + Acetylpseudotropine + CoA
Mass and charge balanced.
EC numbers: 2.3.1.186 (pseudotropine acyltransferase)

The same reaction in each source database:
- ModelSEED rxn14287 (acetyl-CoA:pseudotropine O-acetyltransferase; R06736): Acetyl-CoA + Pseudotropine = CoA + Acetylpseudotropine
